Pathway figure: Shh signaling pathway
Paper: Sonic Hedgehog signaling in spinal cord injury: mechanisms and therapeutic implications. Mingjuan Du, et al. Front Mol Neurosci. 2025;18(NA). PMC12344183, F1
Possible Homo sapiens genes, matched automatically to the figure's text: SMO, SHH, SUFU, GLI3, GLI1, GLI2

Caption: Shh signaling pathway. Patched (Ptch1) inhibits Smoothened (SMO) activity in the presence of Sonic hedgehog (Shh-). Ptch1 inhibits SMO and thus inhibits downstream signaling. Gli protein is phosphorylated by protein kinase A (PKA), leading to its hydrolytic shearing by protein and the formation of the carboxy-terminal truncated repressor Gli 3, which travels to the nucleus and represses Gli-dependent transcription of target genes. With Shh + expression, Shh binds to Ptch1, thereby derepressing SMO, which activates Gli 1/2 of the downstream signaling pathway, transmitting the signal to the nucleus and activating Gli-dependent transcription of the target gene. (Created with BioRender.com)
